# Fumitremorgin A
KEGG compound C20564

## Properties
Formula: C32H41N3O7
Exact mass: 579.2945
Mol weight: 579.68

## Reactions
Dimethylallyl diphosphate + Verruculogen <=> Diphosphate + Fumitremorgin A (R10341, EC 2.5.1.107)

## Pathways
Staurosporine biosynthesis (map00404)
Metabolic pathways (map01100)
Biosynthesis of secondary metabolites (map01110)

## Modules
Fumitremorgin alkaloid biosynthesis, tryptophan + proline => fumitremorgin C/A (M00786)

## Classification
Secondary metabolites in pathway maps [br08011.html] > Biosynthetic pathways and modules of secondary metabolites

## Cross-references
CAS: 12626-18-5
PubChem: 172232301
